T-box(Ile) regulon
Staphylococcus epidermidis ATCC 12228, RegPrecise 3

Biological process: Amino acid metabolism
Effector: Ile-tRNA
Regulator family: RF00230
Regulog: T-box(Ile) - Staphylococcaceae
Regulator type: RNA regulatory element
Size: 1 genes in 1 operons
Method: comparative genomics reconstruction; positions are relative to the first gene's start codon

Regulated operons:
- ileS. Element: TATAAAGACAGACGC... at -218 (score 72.5). Genes: ileS (SE0868): Isoleucyl-tRNA synthetase (EC 6.1.1.5).
